Pathway figure: Role of nucleolus in controlling proliferation of cancer cells
Paper: The nucleolus: a central response hub for the stressors that drive cancer progression. Shannon E. Weeks, et al. Cell Mol Life Sci. 2019;76(22):4511-4524. PMC6841648, Fig. 2
Automatic matches of the figure's words to Homo sapiens gene names (unchecked): CDKN2A, MYC, MDM2, NPM1, TP53

Caption: Role of nucleolus in controlling proliferation of cancer cells. ARF and NPM1 are key nucleolar proteins that regulate proliferation through tumor suppressor p53 and oncogene c-Myc. A The binding of ARF to MDM2 allows the complex to translocate to the nucleolus allowing for the activation of the p53 pathway. B Binding of NPM1 and nucleolar ARF acts as a checkpoint for ribosome biogenesis. C Binding of NPM1 to c-Myc regulates hyperproliferation and transformation. D Role of c-Myc is context dependent. An increase in nucleolar c-Myc causes the stabilization of ARF resulting in ULF binding to c-Myc leading to the activation of the p53 pathway
